Relations of Homo sapiens FAM210A in Comparative Toxicogenomics Database, through Pathway Commons
This database curates links between chemicals and genes. Its gene-to-gene pairs are inferred by rule, often only because both genes are linked to the same chemical, so the cited papers may not show a direct effect.

FAM210A has its expression controlled by NOG [PMID 27188386].
FAM210A has its state changed by AQP7 [PMID 11972053, 32406909]; AQP9 [PMID 11972053, 19341753, 32406909]; AS3MT [PMID 28537708, 32406909]; CTSL [PMID 23968587, 32406909]; GSTO1 [PMID 16930657, 32406909]; PNP [PMID 12928150, 19248796, 32406909]; SLCO1B1 [PMID 16479312, 32406909].
FAM210A is affected by 2-palmitoylglycerol [PMID 37199045]; Arsenic [PMID 32525701]; Copper [PMID 24690739]; Lactic Acid [PMID 30851411]; Resveratrol [PMID 23557933]; Rosiglitazone [PMID 20847119]; Silver [PMID 26014281]; aflatoxin B1 [PMID 21641981, 27153756, 30157460, 33354967]; aristolochic acid A [PMID 33212167]; arsenite(3-) [PMID 32406909]; benzo[a]pyrene diol epoxide I [PMID 19150397]; cadmium atom [PMID 35301059]; cadmium dichloride [PMID 25596134]; chloroacetaldehyde [PMID 25596134]; cidofovir anhydrous [PMID 25596134]; cisplatin [PMID 25596134]; clodronic acid [PMID 25596134]; copper(II) sulfate [PMID 19549813]; cyclosporin A [PMID 25562108, 25596134]; dioxygen [PMID 25596134]; disulfiram [PMID 24690739]; dorsomorphin [PMID 27188386]; ethyl methanesulfonate [PMID 23649840]; formaldehyde [PMID 20655997, 23649840]; glycidyl methacrylate [PMID 36641056].
FAM210A is affected by hexamethylene diisocyanate [PMID 25445006]; methyl methanesulfonate [PMID 23649840]; methylisothiazolinone [PMID 31629900]; pioglitazone [PMID 20847119]; sunitinib [PMID 31533062]; tert-butyl hydroperoxide [PMID 20847119]; troglitazone [PMID 20847119]; valproic acid [PMID 26272509, 27188386, 28001369, 29154799].
FAM210A is in a complex with G3BP1.